Text mining of the figure suggests these Homo sapiens genes: CERK, SPHK1, SPHK2, CERS6, CERS2, CERS3, CERS1, CERS4, CERS5

Caption: Overview of sphingolipid metabolism. Central in the sphingolipid metabolism is ceramide. Ceramide is de novo synthesized at the endoplasmatic reticulum (ER) with the condensation of serine and palmitoyl-CoA by serine palmitoyltransferase (SPT) being the first step. Further reduction and acylation by a ceramide synthase (CERS1-6) yields dihydrosphingosine (dHSph), which after desaturation results in the formation of ceramide. At the ER ceramide can be modified into galactosylceramide (GalCer), yet the majority of ceramide modification takes place at the Golgi in a manner depending on their further utilization. At the Golgi ceramide is used in the synthesis of sphingomyelin (SM) and glycosphingolipids in reactions catalyzed by sphingomyelin synthase 1 (SMS1) and glycosphingolipid synthases (GCSs), respectively. From the Golgi, SM and glycosphingolipids are transported to the plasma membrane (PM). Here SM can be turned into ceramide again by the actions of secretory and neutral sphingomyelinases (sSMase and nSMase, respectively). The ceramide can then be metabolized into ceramide-1-phosphate (C1P), sphingosine-1-phosphate (S1P), or be resynthesized back into SM. Complex sphingolipids residing in the PM can also be used as a pool for recycling of ceramide by entering the endolysosomal pathway. In this pathway acid SMase (aSMase) and glycosidases (GCase) produce ceramide, which in turn can be hydrolyzed into sphingosine and reused in the synthesis of ceramide or be degraded by phosphorylation into S1P followed by breakdown to hexadecenal and ethanolamine-1-phosphate (EA1P). In the Golgi, ceramide kinase (CERK) can phosphorylate ceramide thereby generating ceramide-1-phosphate (C1P). Other abbrevations: 3KSR 3-ketosphinganine reductase, CPP ceramide phosphatase, DES1 dihydroceramide desaturase 1, aCDase acid ceramidase, nCDase neutral ceramidase, SPHK sphingosine kinase, aSMase acid sphingomyelinase, SPL S1P lyase, S1PP sphingosine phosphate phosphatase
Paper: Autophagy in the light of sphingolipid metabolism. Eva Bang Harvald, et al. Apoptosis. 2015;20(5):658-670. PMC4376959, F2
Pathway figure: Sphingolipid metabolism
